Pathway figure: Degradable Vinyl-Based Polymers by Radical Ring-Opening Polymerization: A User Guide
Paper: Degradable
Vinyl-Based Polymers by Radical Ring-Opening
Polymerization: A User Guide. Bastien Luzel, et al. ACS Polym Au. 2026 Apr 11;6(3). PMC13261740, F7

Caption: Two other synthesis pathways: a new acetal pathway and carbonate pathway
